cobaltous chloride
Sus scrofa, Comparative Toxicogenomics Database, MeSH C018021

Cobaltous chloride results in increased expression of mRNA:
- HSP90B1, HSPA5 (PMID 17464326)

Cobaltous chloride binds to protein:
- AOC1 (PMID 16842785)
